Nitrogen metabolism in Corynebacterium striatum
Subsystem of iCstr1115FB23 (BioModels MODEL2304270002), a genome-scale metabolic model of Corynebacterium striatum. It holds 4 reactions and 4 genes.

1. FORAMD, EC 3.5.1.49
   Formamide + H2O -> Formate + Ammonium  (default)

2. Glutamine synthetase, EC 6.3.1.2
   ATP + L-Glutamate + Ammonium -> ADP + L-Glutamine + H+ + Phosphate  (default)
   Genes: I6I72_RS11270 [I6I72_11270] or glnA [I6I72_11430]

3. Glutamate dehydrogenase (NADP), EC 1.4.1.13, 1.4.1.3, 1.4.1.4
   L-Glutamate + H2O + NADP+ <-> 2-Oxoglutarate + H+ + NADPH + Ammonium  (default)
   Genes: gdhA [I6I72_11955]

4. HCO3 equilibration reaction, EC 4.2.1.1
   CO2 + H2O <-> H+ + Bicarbonate  (default)
   Genes: I6I72_RS09355 [I6I72_09355] (can also be spontaneous)

Genes: I6I72_RS11270, glnA, gdhA, I6I72_RS09355